Automatic matches of the figure's words to Homo sapiens gene names (unchecked): CYP7B1, CYP27A1, SLC27A5, AMACR, ACOX2, CYP11A1, H1-3, HSD3B1

Caption: Proposed metabolism of cholesterol to the C27 bile acid 3β,20R,22R-triH-Δ24-CA (green background). For comparison the acidic pathway to the C27 bile acid 3β,7α-diH-Δ24-CA is shown (blue background) as is the pathway to progesterone (yellow background). Enzymes are indicated in blue. When shown in bold the enzymatic reactions can be found in the literature, when shown in normal typeface and with a broken arrow they are postulated. Cholesterol is shown in red with full stereochemistry and numbering system on a salmon background. For simplicity the 3β,20R,22R-triH-Δ24-CA and 3β,7α-diH-Δ24-CA are shown as the acids rather than the CoA-thioester products of SLC27A5 (bile acid CoA ligase). 20S-HC is shown on an orange background, although the enzyme responsible for its formation is unproven, it can be converted to 20R,22R-diHC by CYP11A1. Note the stereochemistry of metabolites down-stream of 20R,22R-diHC towards and including 3β,20R,22R-triH-Δ24-CA are assumed based on biosynthetic considerations.
Paper: Identification of unusual oxysterols biosynthesised in human pregnancy by charge-tagging and liquid chromatography - mass spectrometry. Alison L. Dickson, et al. Front Endocrinol (Lausanne). 2022;13:1031013. PMC9685423, F1
Pathway figure: Identification of unusual oxysterols biosynthesised in human pregnancy by charge-tagging and liquid chromatography - mass spectrometry
